# Collectin-11 (gene COLEC11, UniProt Q17QH6, BMDBP01900)

Organism: Bos taurus
Type: enzyme
General function: Involved in binding
Specific function: Lectin that plays a role in innate immunity, apoptosis and embryogenesis. Calcium-dependent lectin that binds self and non-self glycoproteins presenting high mannose oligosaccharides with at least one terminal alpha-1,2-linked mannose epitope. Primarily recognizes the terminal disaccharide of the glycan. Also recognizes a subset of fucosylated glycans and lipopolysaccharides. Plays a role in innate immunity through its ability to bind non-self sugars presented by microorganisms and to activate the complement through the recruitment of MAPS1. Also plays a role in apoptosis through its ability to bind in a calcium-independent manner the DNA present at the surface of apoptotic cells and to activate the complement in response to this binding. Finally, plays a role in development, probably serving as a guidance cue during the migration of neural crest cells and other cell types during embryogenesis.

## Associated metabolites
D-Mannose; L-Fucose; Calcium